Impact of lysine succinylation on signal transduction
Unlocking the Hidden Potential of Cancer Therapy Targeting Lysine Succinylation. Zhuomeng Zheng, et al. J Cancer. 2025;16(3). PMC11705062, F4

The impact of lysine succinylation on signal transduction. The succinylation of FBN1 activates the intracellular PI3K/Akt signaling pathway, contributing to the progression of cancer cells. Notch1 is cleaved when it is succinylated, resulting the release of Notch intracellular domain, which stimulates the target gene expression. Succylation of S100A10 inhibits its ubiquitination and subsequent proteasomal degradation, thereby promoting the invasion and migration of cancer cells. FBN1: fibrillin 1; PI3K: phosphatidylinositol-3 kinase; Akt: protein kinase B; S100A10: S100 calcium-binding protein A10

Candidate Homo sapiens genes, from OCR of the figure and alias matching: FBN1, NOTCH1, S100A10
